# Tacrolimus (INN)
KEGG drug D08556
Also called: Prograf (TN)

Properties
Formula: C44H69NO12
Exact mass: 803.4820
Mol weight: 804.02
Type: PKNRP
Source: Streptomyces tsukubaensis
Sequence: 0 Ska  1 Mtk  2 Mtk  3 Man  4 Pyd  5 Mte  6 Mte  7 Mak  8 Mae 9 Mtn  10 Man  11 Pip

Efficacy
Antiallergic, Immunosuppressant, Calcineurin inhibitor

Targets
PPP3C/PPP3R/CHP

Pathways of the targets
MAPK signaling pathway (hsa04010)
Cellular senescence (hsa04218)
Osteoclast differentiation (hsa04380)
Natural killer cell mediated cytotoxicity (hsa04650)
Th1 and Th2 cell differentiation (hsa04658)
Th17 cell differentiation (hsa04659)
T cell receptor signaling pathway (hsa04660)

Metabolism
Enzyme: CYP3A4

Class
Immunological agent
DG03129  Calcineurin inhibitor
Anti-inflammatory
DG01985  Disease modifying anti-rheumatic drug (DMARD)
Metabolizing enzyme substrate
DG01633  CYP3A/CYP3A4 substrate
DG02913  CYP3A4 substrate

Classification
Anatomical Therapeutic Chemical (ATC) classification > D DERMATOLOGICALS > D11 OTHER DERMATOLOGICAL PREPARATIONS > D11A OTHER DERMATOLOGICAL PREPARATIONS > D11AH Agents for dermatitis, excluding corticosteroids > D11AH01 Tacrolimus
Anatomical Therapeutic Chemical (ATC) classification > L ANTINEOPLASTIC AND IMMUNOMODULATING AGENTS > L04 IMMUNOSUPPRESSANTS > L04A IMMUNOSUPPRESSANTS > L04AD Calcineurin inhibitors > L04AD02 Tacrolimus
Drug groups > Immunological agent > DG03129  Calcineurin inhibitor > DG00439  Tacrolimus
Drug groups > Anti-inflammatory > DG01985  Disease modifying anti-rheumatic drug (DMARD) > DG00439  Tacrolimus
Drug groups > Metabolizing enzyme substrate > DG01633  CYP3A/CYP3A4 substrate > DG02913  CYP3A4 substrate > DG00439  Tacrolimus
Target-based classification of drugs > Enzymes > Hydrolases (EC3) > Phosphatases > PPP3C/PPP3R/CHP
Drug metabolizing enzymes and transporters [br08309.html] > Drug metabolizing enzymes

Comment
Tacrolimus and FK506 binding protein (FKBP12/12.6) inhibit calcineurin.
Same as: C01375
ATC code: D11AH01 L04AD02
Chemical structure group: DG00439
Product (DG00439): D00107<JP/US>

Cross-references
CAS: 104987-11-3
PubChem: 96025241
PDB-CCD: FK5[PDBj]
LigandBox: D08556
NIKKAJI: J313.679E
